EC 3.4.15.4: peptidyl-dipeptidase B

Reaction catalysed:
- Release of a C-terminal dipeptide or exceptionally a tripeptide
Other names: atrial di-(tri-)peptidyl carboxylase; atriopeptin convertase; dipeptidyl carboxyhydrolase
Comments:
- A membrane-bound, zinc metallopeptidase located in mammalian atrial, but not ventricular, myocytes.
- Although it is capable of converting the 126-residue atriopeptin III directly to atriopeptin I by releasing a C-terminal tripeptide Phe-Arg-Tyr, it is generally restricted to the release of dipeptides.
- In contrast to EC 3.4.15.1 it displays no chlorine dependence and shows no action on angiotensin I.
- Conversely, peptidyl-dipeptidase a is unable to release Phe-Arg from the C-terminus of atriopeptin II.
Class: Hydrolases (EC 3.-.-.-) > Acting on peptide bonds (peptidases) (EC 3.4.-.-) > Peptidyl-dipeptidases (EC 3.4.15.-)
